MetaCyc pathway class: Flavonol Biosynthesis

ModelSEED biochemistry holds 185 reactions in this class.

Broader classes: Flavonoid Biosynthesis; Phenylpropanoid Derivative Biosynthesis; Secondary Metabolite Biosynthesis

Pathways whose reactions all fall in this class (34):
- 2,3-cis-flavanols biosynthesis (6 reactions)
- chrysin biosynthesis (1 reactions)
- chrysoeriol biosynthesis (1 reactions)
- eupatolitin 3-O-glucoside biosynthesis (12 reactions)
- flavonol acylglucoside biosynthesis I-kaempferol derivatives (10 reactions)
- flavonol acylglucoside biosynthesis II-isorhamnetin derivatives (7 reactions)
- flavonol acylglucoside biosynthesis III-quercetin derivatives (8 reactions)
- flavonol biosynthesis (11 reactions)
- galloylated catechin biosynthesis (5 reactions)
- gossypetin metabolism (3 reactions)
- kaempferide triglycoside biosynthesis (5 reactions)
- kaempferol diglycoside biosynthesis (pollen-specific) (3 reactions)
- kaempferol gentiobioside biosynthesis (4 reactions)
- kaempferol glycoside biosynthesis (Arabidopsis) (20 reactions)
- kaempferol triglucoside biosynthesis (8 reactions)
- methylquercetin biosynthesis (2 reactions)
- myricetin gentiobioside biosynthesis (2 reactions)
- pinobanksin biosynthesis (4 reactions)
- polymethylated kaempferol biosynthesis (5 reactions)
- polymethylated myricetin biosynthesis (tomato) (18 reactions)
- polymethylated quercetin glucoside biosynthesis I-quercetin series (Chrysosplenium) (9 reactions)
- polymethylated quercetin glucoside biosynthesis II-quercetagetin series (Chrysosplenium) (16 reactions)
- quercetin diglycoside biosynthesis (pollen-specific) (2 reactions)
- quercetin gentiotetraside biosynthesis (5 reactions)
- quercetin glucoside biosynthesis (Allium) (12 reactions)
- quercetin glycoside biosynthesis (Arabidopsis) (18 reactions)
- quercetin sulfate biosynthesis (10 reactions)
- quercetin triglucoside biosynthesis (4 reactions)
- rutin biosynthesis (4 reactions)
- superpathway of flavones and derivatives biosynthesis (66 reactions)
- superpathway of polymethylated quercetin/quercetagetin glucoside biosynthesis (Chrysosplenium) (25 reactions)
- syringetin biosynthesis (6 reactions)
- tricetin methylation (2 reactions)
- tricin biosynthesis (6 reactions)